Klrd1+Klrc1
Organism: Mus musculus

Ligands in cell-cell communication lists:
- H2-T23 (H-2 class I histocompatibility antigen, D-37 alpha chain): listed by CellChatDB v2; MHC-I signalling; cell-cell contact; PMID 24223577